ModelSEED biochemistry: EC 1.14.20

12 reactions.

rxn40466 | OA-6129-A,2-oxoglutarate:oxygen oxidoreductase (8-hydroxylating) | O2 + 2-Oxoglutarate + OA-6129 A => CO2 + Succinate + OA-6129 B2 | EC 1.14.20.-; KEGG R10735
rxn03613 | penicillin-N,2-oxoglutarate:oxygen oxidoreductase (ring-expanding) | O2 + 2-Oxoglutarate + Penicillin N => H2O + CO2 + Succinate + DAOC | EC 1.14.20.1; KEGG R05301; MetaCyc 1.14.20.1-RXN; Rhea 20748, 20749, 20750, 20751; also called DAOC synthase; DAOCS; deacetoxycephalosporin-C synthase; penicillin N expandase
rxn14081 | (2R)-4-hydroxy-3-oxo-3,4-dihydro-2H-1,4-benzoxazin-2-yl beta-D-glucopyranoside:oxygen oxidoreductase (7-hydroxylating) | O2 + 2-Oxoglutarate + DIBOA-glucoside => CO2 + Succinate + TRIBOA-glucoside | EC 1.14.20.2; KEGG R08972; also called DIBOA-glucoside,2-oxoglutarate:oxygen oxidoreductase
rxn25260 | RXN-8949.c | O2 + 2-Oxoglutarate + (3S,5S)-Carbapenam-3-carboxylate => H2O + CO2 + Succinate + 1-Carbapen-2-em-3-carboxylic acid | EC 1.14.20.3; KEGG R10415; MetaCyc RXN-8949; Rhea 36611, 36612, 36613, 36614; also called (3S,5S)-carbapenam-3-carboxylate,2-oxoglutarate:oxygen oxidoreductase (dehydrating)
rxn41925 | unnamed reaction | O2 + 2-Oxoglutarate + CPD-11512 <=> 2 H2O + CO2 + Succinate + 3-OH-Anthocyanidins | EC 1.14.20.4; MetaCyc RXN-18385; Rhea 54432, 54433, 54434, 54435
rxn41267 | unnamed reaction | O2 + 2-Oxoglutarate + Dihydroanhydropodorhizol => H2O + CO2 + Succinate + Deoxypodophyllotoxin | EC 1.14.20.8; MetaCyc RXN-16344; Rhea 48744, 48745, 48746, 48747
rxn44878 | unnamed reaction | O2 + 2-Oxoglutarate + (2S)-3-(4-hydroxyphenyl)-2-isocyanopropanoate => H2O + CO2 + Succinate + (2E)-3-(4-hydroxyphenyl)-2-isocyanoprop-2-enoate | EC 1.14.20.9; MetaCyc RXN-19262; Rhea 56688, 56689, 56690, 56691
rxn47445 | unnamed reaction | O2 + 2-Oxoglutarate + H+ + (2S)-3-(4-hydroxyphenyl)-2-isocyanopropanoate => H2O + 2 CO2 + Succinate + (E)-4-(2-isocyanovinyl)phenol | EC 1.14.20.10; MetaCyc RXN-19266; Rhea 56692, 56693, 56694, 56695
rxn42175 | unnamed reaction | O2 + 2-Oxoglutarate + H+ + (2S)-3-(1H-indol-3-yl)-2-isocyanopropanoate => H2O + 2 CO2 + Succinate + 3-[(Z)-2-isocyanoethenyl]-1H-indole | EC 1.14.20.11; MetaCyc RXN-19268; Rhea 56700, 56701, 56702, 56703
rxn45193 | unnamed reaction | O2 + 2-Oxoglutarate + H+ + (2S)-3-(1H-indol-3-yl)-2-isocyanopropanoate => H2O + 2 CO2 + Succinate + 3-[(E)-2-isocyanoethenyl]-1H-indole | EC 1.14.20.12; MetaCyc RXN-19265; Rhea 56704, 56705, 56706, 56707
rxn41131 | unnamed reaction | O2 + 2-Oxoglutarate + H+ + Cl- + 12-epi-hapalindole C => H2O + CO2 + Succinate + 12-epi-hapalindole E | EC 1.14.20.14; MetaCyc RXN-19284
rxn42633 | unnamed reaction | O2 + 2-Oxoglutarate + Cl- + L-Threonyl-Threonyl-Carrier-Proteins <=> H2O + CO2 + Succinate + 4-Cl-L-Threonyl-PCP | EC 1.14.20.15; MetaCyc RXN-19538